Kinetic measurements of one enzymatic reaction
Aspergillus niger: benzoate 4-monooxygenase (EC 1.14.14.92), bphA (A2QTW5). Source: Purification and characterization of benzoate-para-hydroxylase, a cytochrome P450 (CYP53A1), from Aspergillus niger (PMID 11594739).
  forward direction

Reaction: H+ + NADPH + O2 + 2-Fluorobenzoate <-> H2O + NADP+ + 2-Fluoro-4-hydroxybenzoic acid (SABIO-RK)